MNXR194482: reaction in the MetaNetX namespace

Reaction: a (9Z,12Z)-octadecadienoyl-containing triacyl-sn-glycerol (MNXM1089575) + N-(28-hydroxyoctacosanoyl)-sphing-4-enine (MNXM1120424) = N-(28-(9Z,12Z-octadecadienoyloxy)-octacosanoyl)-sphing-4-enine (MNXM1120427) + a diacylglycerol (MNXM738567)
Not balanced or not checked.
Compounds:
- a (9Z,12Z)-octadecadienoyl-containing triacyl-sn-glycerol (MNXM1089575; chebi:144774), C6H5O6*3, charge 0, SMILES [*]C(=O)OCC(COC([*])=O)OC([*])=O
- N-(28-hydroxyoctacosanoyl)-sphing-4-enine (MNXM1120424; chebi:157643), C46H91NO4, charge 0, SMILES CCCCCCCCCCCCC/C=C/[C@@H](O)[C@H](CO)NC(=O)CCCCCCCCCCCCCCCCCCCCCCCCCCCO
- N-(28-(9Z,12Z-octadecadienoyloxy)-octacosanoyl)-sphing-4-enine (MNXM1120427; chebi:157652), C64H121NO5, charge 0, SMILES CCCCC/C=C\C/C=C\CCCCCCCC(=O)OCCCCCCCCCCCCCCCCCCCCCCCCCCCC(=O)N[C@@H](CO)[C@H](O)/C=C/CCCCCCCCCCCCC
- a diacylglycerol (MNXM738567; chebi:18035), C3H5O3*3, charge 0, SMILES [*]OCC(CO[*])O[*]

The same reaction in each source database:
- Rhea 65648: N-(28-hydroxyoctacosanoyl)-sphing-4-enine + a (9Z,12Z)-octadecadienoyl-containing triacyl-sn-glycerol = N-(28-(9Z,12Z-octadecadienoyloxy)-octacosanoyl)-sphing-4-enine + a diacylglycerol
